EC 3.4.24.42: atrolysin C

Reaction catalysed:
- Cleavage of 5-His-|-Leu-6, 10-His-|-Leu-11, 14-Ala-|-Leu-15, 16-Tyr-|-Leu-17 and 23-Gly-|-Phe-24 of insulin B chain. With small molecule substrates prefers hydrophobic residue at P2' and small residue such as Ala, Gly at P1
Other names: Crotalus atrox metalloendopeptidase c; hemorrhagic toxin c; Ht-c
Comments:
- Hemorrhagic endopeptidase from the venom of the western diamondback rattlesnake (Crotalus atrox).
- Exist as two forms, c and d.
- Digests type IV collagen.
- Phosphoramidon inhibits in the 0.1 mM range.
- Hemorrhagic toxin-2 of C.ruber ruber has the same molecular weight and specificity.
- Belongs to peptidase family M12B.
Class: Hydrolases (EC 3.-.-.-) > Acting on peptide bonds (peptidases) (EC 3.4.-.-) > Metalloendopeptidases (EC 3.4.24.-)
Cofactors recorded on its proteins: Zn(2+) (2)

Swiss-Prot proteins (2 in 1 organisms):
- Crotalus atrox (Western diamondback rattlesnake): Q90392, P15167
